Pathway: Amino-acid metabolism
Organism: Staphylococcus aureus (strain NCTC 8325 / PS 47)

Class: Amino-acid metabolism

Member: L-aspartate--L-methionine ligase, gene SAOUHSC_02373, UniProt Q2FWC5, EC 6.3.2.-
  L-aspartate + L-methionine + ATP = L-aspartyl-L-methionine + ADP + phosphate + H(+) [RHEA:76447] PMID:35988643
  Cofactors: Mg(2+)
  Function: L-amino acid ligase, which preferentially catalyzes the formation of L-aspartyl-L-methionine dipeptide from L-aspartate and L-methionine in the presence of ATP. Less active with L-asparagine and L-methionine as substrates. Less active with L-aspartate and either L-phenylalanine, L-valine, L-leucine or L-isoleucine as substrates. Decreased activity when L-methionine is substituted with seleno-DL-methionine, L-homocysteine, L-methionine sulfoxide, L-methionine sulfoximine and o-acetyl-L-serine. Decreased activity with acetylation of L-methionine amino group. Decreased activity by modification of L-methionine carboxylate to L-methionine methyl ester. No activity when L-methionine is substituted with L-homoserine. No activity with formylation of L-methionine amino group. No activity by modification of L-methionine carboxylate to L-methionine-glycine carboxylate. No activity when L-aspartate substrate is replaced by analogs such as L-homoserine, DL-aspartate beta-methyl ester, L-glutamate or o-acetyl-L-serine. No activity when L-aspartate amino and alpha-carboxylate groups are modified to L-malate, glycine-L-aspartate, L-aspartate-glycine or N-carbamoyl-DL-aspartate. No activity with L-methionine or L-aspartate as sole substrates. No activity in presence of other nucleoside triphosphates including GTP, CTP, UTP, TTP or ITP. Involved in sulfur amino acid metabolism.
  Evidence for the pathway: experimental (PMID:35988643)
